BCLAF1: innate immunity interactions
Curated in InnateDB. Organism: Homo sapiens.

- BMI1 physically associates with BCLAF1 (physical association). coimmunoprecipitation, epithelial cell, prostate gland, PMID 24457600
- GRK5 physically associates with BCLAF1 (physical association). pull down, epithelial cell, breast adenocarcinoma cell line, PMID 22952844
- RNF2 (RING1B) physically associates with BCLAF1 (physical association). anti bait coimmunoprecipitation, epithelial cell, prostate gland, PMID 24457600